Fate of glucose and fatty acids in macrophages and HCC cells
Metabolic Crossroad Between Macrophages and Cancer Cells: Overview of Hepatocellular Carcinoma. Anna Santarsiero, et al. Biomedicines. 2024 Dec;12(12). PMC11727080, F1

The fate of glucose and fatty acids in macrophages and HCC cells. By starting from the transport of glucose and fatty acids, metabolic differences in M1 macrophages/HCC cells vs. M2 macrophages are shown, underlining the role of mitochondria. In M1 macrophage/HCC cells, the glucose uptake increases for the overexpression of GLUT1. Glucose is converted by overexpressed HK2 into Glucose 6–phosphate, which is addressed toward glycolysis, supplying energy to cells, and the pentose phosphate pathway to provide NADPH for the biosynthesis of the fatty acids and inflammatory mediators. Indeed, many enzymes of both pathways are upregulated as PKM2 for glycolysis and G6PDH for PPP. The fate of pyruvate is to produce lactate by the upregulated LDHA or acetyl-CoA through pyruvate dehydrogenase (PDH). Acetyl-CoA takes part in the interrupted TCA cycle, leading to an increase in mitochondrial citrate. The citrate is transported by CIC into the cytosol, where it participates in the biosynthetic pathways. In M2 macrophages, glucose transport and glycolysis are not the primary pathways, whereas the uptake of fatty acids and the triacylglyceride mobilization increased. The β-oxidation of fatty acids is the predominant metabolic pathway; indeed, there is an upregulation of CPT1 and CPT2. Abbreviations: GLUT1—glucose transporter isoform 1; HK2—hexokinase 2; PFK1—phosphofructo kinase 1; PEP—phosphoenolpyruvate; PKM2—pyruvate kinase M2; LDHA—lactate dehydrogenase A; PPP—pentose phosphate pathway; NOX—NADPH oxidase; iNOS—inducible nitric oxide synthase; G6PDH—glucose-6-phosphate dehydrogenase; GSR—glutathione-disulfide reductase; TRXR—thioredoxin reductase; ACLY—ATP citrate lyase; FAS—fatty acid synthase; ACC—acetyl-CoA carboxylase; ATGL—adipose triglyceride lipase; PDH—pyruvate dehydrogenase; CS—citrate synthase; CIC—citrate/isocitrate carrier; CPT1 and CPT2—carnitine palmitoyltransferase isoform 1 and 2; TCA cycle—tricarboxylic acid cycle. Red arrows indicate enzymes or pathways that are upregulated

Candidate Homo sapiens genes, from OCR of the figure and alias matching: NDUFA13, HK2, GSR, ACLY, FAS, CPT2, CIC, CS
